MNXR158320: Palmitoyl Coenzyme A Hydrolase

Reaction: (17Z)-hexacosenoyl-CoA + H2O = H(+) + CoA + (17Z)-hexacosenoate
Mass and charge balanced.

The same reaction in each source database:
- BiGG HMR_0346 (Palmitoyl Coenzyme A Hydrolase): Coenzyme A + H+ + 17Z-Hexacosenoic Acid = H2O H2O + 17Z-Hexacosenoyl Coenzyme A
- VMH HMR_0346: Water + 17Z-Hexacosenoyl Coenzyme A => h + Coenzyme A + 17Z-hexacosenoic acid
